NFKB1 (Homo sapiens): relations recorded in PhosphoSitePlus

NFKB1 has its phosphorylation controlled by CHEK1 [PMID 22152481, 23180782]; CHUK [PMID 7739562, 7878466, 9150141, 9660950, 10469655, 10521409 and 10 more]; IKBKB [PMID 7739562, 7878466, 9150141, 9660950, 10469655, 10521409 and 11 more]; PRKACA [PMID 12947093, 15642694, 17959673]; PRKDC [PMID 20966071].
NFKB1 has its state changed by CHUK [PMID 7739562, 7878466, 8601309, 9135156, 9150141, 9252186 and 40 more]; IKBKB [PMID 7739562, 7878466, 8601309, 9135156, 9150141, 9252186 and 41 more]; PRKACA [PMID 12628924, 12881425, 12947093, 15642694, 16192349, 17462920 and 6 more].